EC 3.9.1.3: phosphohistidine phosphatase (BRENDA) (part 1 of 2)
Reaction: a [protein]-N-phospho-L-histidine + H2O = a [protein]-L-histidine + phosphate
Class: Hydrolases > Acting on phosphorus-nitrogen bonds > Acting on phosphorus-nitrogen bonds (only sub-subclass identified to date)
Synonyms: 14 kDa phosphohistidine phosphatase, 14-kDa phosphohistidine phosphatase, 16 kDa protein histidine phosphatase, histidine protein phosphatase, phospho-histidine phosphatase, phosphohistidine phosphatase, phosphohistidine phosphatase 1, phosphohistidine phosphatase I, phosphopolyhistidine phosphatase, PHP, PHP14, PHPT-1, PHPT1, PHPTI, PP1, PP2A, protein histidine phosphatase, protein histidine phosphatase 1, protein-histidine phosphatase, SixA
BRENDA pathways: degradation of aromatic, nitrogen containing compounds
KEGG pathways: Aminobenzoate degradation; Microbial metabolism in diverse environments

Hamada, K.; Kato, M.; Mizuno, T.; Hakoshima, T. Crystallographic characterization of a novel protein SixA which exhibits phospho-histidine phosphatase activity in the multistep His-Asp phosphorelay (1999), Acta Crystallogr. Sect. D, 55, 269-271.
Organisms: Escherichia coli
Protein: sixA (P76502)
Crystal structure: hanging drop vapor diffusion method, with 20 mM CaCl2, 50 mM NaCl, 0.5 mM dithiothreitol and 6% (w/v) PEG 6 K using a reservoir containing 100 mM MES-K buffer (pH 6.6), 40 mM CaCl2, 50 mM NaCl and 12% (w/v) PEG 6 K at 10°C
Cloning: expressed in Escherichia coli BL21(DE3) cells
Purification: ammonium sulfate precipitation, DEAE-Sepharose column chromatography, Mono-Q column chromatography, and Sephacryl S-100 gel filtration
Names used: phospho-histidine phosphatase; SixA

Kamath, V.; Kyathanahalli, C.N.; Jayaram, B.; Syed, I.; Olson, L.K.; Ludwig, K.; Klumpp, S.; Krieglstein, J.; Kowluru, A. Regulation of glucose- and mitochondrial fuel-induced insulin secretion by a cytosolic protein histidine phosphatase in pancreatic beta-cells (2010), Am. J. Physiol. Endocrinol. Metab., 299, E276-E286.
Organisms: Rattus norvegicus
Natural substrates and products: [ATP-citrate lyase]-N-phospho-L-histidine + H2O -> [ATP-citrate lyase]-L-histidine + phosphate
Function: malfunction (depletion of the enzyme significantly reduces glucose- and mitochondrial fuel- but not KCl-induced insulin secretion); physiological function (the enzyme plays a regulatory role in a G protein-sensitive step involved in nutrient-induced insulin secretion. The enzyme is not involved in metabolic cell viability and cell proliferation)
Expression: up-regulated (long-term exposure (24 h) of INS 832/13 cells or rat islets to high glucose (30 mM) increases the expression of the enzyme. Such increases in enzyme expression are also seen in islets derived from the Zucker diabetic fatty rat compared with islets from the lean control animals)
Localisation: cytosol
Source tissue: INS-1 823/13 cell; pancreatic beta cell
Subunits: x * 16000, SDS-PAGE
Molecular weight: 16000 Da (x * 16000, SDS-PAGE)
Names used: PHP; protein histidine phosphatase

Ma, R.; Kanders, E.; Sundh, U.B.; Geng, M.; Ek, P.; Zetterqvist, O.; Li, J.P. Mutational study of human phosphohistidine phosphatase: effect on enzymatic activity (2005), Biochem. Biophys. Res. Commun., 337, 887-891.
Organisms: Homo sapiens
Protein: PHPT1 (Q9NRX4)
Substrates and products: succinyl-L-Ala-N-phospho-L-His-L-Pro-L-Phe 4-nitroanilide + H2O -> succinyl-L-Ala-L-His-L-Pro-L-Phe 4-nitroanilide + phosphate
Specific activity: 0.06 µmol/min/mg (cell lysate, mutant enzyme R45A, pH and temperature not specified in the publication); 0.2 µmol/min/mg (purified mutant enzyme R45A, pH and temperature not specified in the publication); 0.3 µmol/min/mg (cell lysate, mutant enzyme R78A, pH and temperature not specified in the publication); 0.4 µmol/min/mg (cell lysate, mutant enzyme H81A, pH and temperature not specified in the publication); 0.4 µmol/min/mg (cell lysate, wild type enzyme, pH and temperature not specified in the publication); 0.9 µmol/min/mg (purified mutant enzyme R78A, pH and temperature not specified in the publication); 1.4 µmol/min/mg (purified mutant enzyme H81A, pH and temperature not specified in the publication); 1.8 µmol/min/mg (purified wild type enzyme, pH and temperature not specified in the publication)
Variants: H102A (inactive); H53A (inactive); H81A (the mutant shows wild type activity); R45A (the specific activity of the mutant is decreased by one order of magnitude compared to the wild type enzyme); R78A (the specific activity of the mutant is decreased by about 30% compared to the wild type enzyme)
Subunits: x * 14000, SDS-PAGE
Molecular weight: 14000 Da (x * 14000, SDS-PAGE)
Cloning: expressed in Escherichia coli Top10 cells
Purification: Mono Q column chromatography
Names used: PHPT1

Wong, C.; Faiola, B.; Wu, W.; Kennelly, P.J. Phosphohistidine and phospholysine phosphatase activities in the rat: potential protein-lysine and protein-histidine phosphatases? (1993), Biochem. J., 296, 293-296.
Organisms: Rattus norvegicus
Natural substrates and products: a [protein]-N-phospho-L-histidine + H2O -> a [protein]-L-histidine + phosphate
Metals and ions: Co2+ (130% activity at 5 mM); Mg2+ (260% activity at 5 mM); Mn2+ (122% activity at 5 mM)
Activators (+): Calmodulin (115% activity at 5 mM Ca2+ plus 0.01 mM calmodulin); iodoacetamide (131% activity at 1 mM); slightly increased activity in the presence of 5,5'-dithiobis-2-nitrobenzoic acid and GSH
Inhibitors (-): Ca2+ (73% residual activity at 5 mM); not inactivated by EDTA; N-ethylmaleimide (74% residual activity at 1 mM)
Source tissue: brain; heart; kidney; liver; lung; skeletal muscle; spleen
Purification: DE-52 cellulose column chromatography
Names used: phosphopolyhistidine phosphatase; PHPT1; protein-histidine phosphatase

Gong, W.; Li, Y.; Cui, G.; Hu, J.; Fang, H.; Jin, C.; Xia, B. Solution structure and catalytic mechanism of human protein histidine phosphatase 1 (2009), Biochem. J., 418, 337-344.
Organisms: Homo sapiens
Protein: PHPT1 (Q9NRX4)
Natural substrates and products: a [protein]-N-phospho-L-histidine + H2O -> a [protein]-L-histidine + phosphate
Subunits: x * 14000, SDS-PAGE
Molecular weight: 14000 Da (x * 14000, SDS-PAGE)
Crystal structure: free enzyme and in phosphate-bound state
Names used: PHPT1; protein histidine phosphatase

Attwood, P.V.; Ludwig, K.; Bergander, K.; Besant, P.G.; Adina-Zada, A.; Krieglstein, J.; Klumpp, S. Chemical phosphorylation of histidine-containing peptides based on the sequence of histone H4 and their dephosphorylation by protein histidine phosphatase (2010), Biochim. Biophys. Acta, 1804, 199-205.
Organisms: Homo sapiens
Substrates and products: AKR-N-phospho-HKV + H2O -> AKRHKV + phosphate; the enzyme is unable to catalyse the dephosphorylation of histone H4 that has been phosphorylated with a histone H4 histidine kinase; VIFIE-N-phospho-HAKRKG + H2O -> VIFIEHAKRKG + phosphate
Variants: H53A (inactive)
Names used: PHP; protein histidine phosphatase

Klumpp, S.; Ma, N.T.; Baeumer, N.; Bechmann, G.; Krieglstein, J. Relevance of glycine and cysteine residues as well as N- and C-terminals for the activity of protein histidine phosphatase (2010), Biochim. Biophys. Acta, 1804, 206-211.
Organisms: Homo sapiens
Natural substrates and products: [ATP-citrate lyase]-N-phospho-L-histidine + H2O -> [ATP-citrate lyase]-L-histidine + phosphate
Variants: C69A (the mutation does not affect enzyme activity); C69A/C71A (the mutations do not affect enzyme activity); C69A/C71A/C73A (the mutations do not affect enzyme activity); C69A/C73A (the mutation s do not affect enzyme activity); C71A (the mutation does not affect enzyme activity); C71A/C73A (the mutations do not affect enzyme activity); C73A (the mutation does not affect enzyme activity); G75A (inacvtive); G75A/G77A/S80A (inactive); G77A (inacvtive); deletion of 9 N-terminal amino acids results in inactive enzyme, while 4 C-terminal residues can be deleted without losing enzyme activity
Cloning: expressed in Escherichia coli BL21(DE3) cells
Purification: Ni-NTA agarose column chromatography, and gel filtration
Names used: PHP; protein histidine phosphatase

Eissing, A.; Fischer, D.; Rauch, I.; Baumann, A.; Schebb, N.H.; Karst, U.; Rose, K.; Klumpp, S.; Krieglstein, J. Acetylcholine content and viability of cholinergic neurons are influenced by the activity of protein histidine phosphatase (2012), BMC Neurosci., 13, 31.
Organisms: Mus musculus
Natural substrates and products: [ATP-citrate lyase]-N-phospho-L-histidine + H2O -> [ATP-citrate lyase]-L-histidine + phosphate
Function: malfunction (enzyme downregulation does not induce cell death, but significantly increases the acetylcholine content in SN-56 cells); metabolism (the enzyme downregulates the activity of ATP-citrate lyase by dephosphorylation); physiological function (enzyme overexpression reduces the acetylcholine level and induces cell death)
Source tissue: SN-56 cell
Variants: H53A (inactive)
Names used: PHP; protein histidine phosphatase

Klumpp, S.; Faber, D.; Fischer, D.; Litterscheid, S.; Krieglstein, J. Role of protein histidine phosphatase for viability of neuronal cells (2009), Brain Res., 1264, 7-12.
Organisms: Homo sapiens
Natural substrates and products: [ATP-citrate lyase]-N-phospho-L-histidine + H2O -> [ATP-citrate lyase]-L-histidine + phosphate
Function: metabolism (the enzyme reduces the activity of ATP-citrate lyase by dephosphorylation at His760 in the active site and, thus controls the main intermediate metabolism of the cell)
Source tissue: neuronal cell
Subunits: monomer (1 * 14000, SDS-PAGE)
Molecular weight: 14000 Da (1 * 14000, SDS-PAGE)
Cloning: expressed in SH-SY5Y cells and in primary cultures of cortical neurons from embryonic (E19) rats
Names used: PHP; protein histidine phosphatase

Seeger, A.; Rose, K.; Ma, N.T.; Kremmer, E.; Klumpp, S.; Krieglstein, J. Influence of protein histidine phosphatase overexpression and down-regulation on human umbilical-vein endothelial cell viability (2012), Cell Biol. Int., 36, 245-249.
Organisms: Homo sapiens
Protein: PHPT1 (Q9NRX4)
Natural substrates and products: a [protein]-N-phospho-L-histidine + H2O -> a [protein]-L-histidine + phosphate
Function: physiological function (enzyme overexpression induces apoptosis in umbilical-vein endothelial cells)
Localisation: cytosol
Source tissue: SH-SY5Y cell; SN-56 cell; umbilical vein endothelial cell
Variants: H53A (inactive)
Subunits: monomer (1 * 13700, calculated from amino acid sequence); monomer (1 * 16300, recombinant enzyme, SDS-PAGE)
Molecular weight: 13700 Da (1 * 13700, calculated from amino acid sequence); 16300 Da (1 * 16300, recombinant enzyme, SDS-PAGE)
Names used: PHP; protein histidine phosphatase

Ek, P.; Pettersson, G.; Ek, B.; Gong, F.; Li, J.P.; Zetterqvist, O. Identification and characterization of a mammalian 14-kDa phosphohistidine phosphatase (2002), Eur. J. Biochem., 269, 5016-5023.
Organisms: Homo sapiens, Sus scrofa
Protein: PHPT1 (Q9NRX4) [Homo sapiens]
Natural substrates and products: a [protein]-N-phospho-L-histidine + H2O -> a [protein]-L-histidine + phosphate [Sus scrofa, Homo sapiens]
Substrates and products: succinyl-L-Ala-N-phospho-L-His-L-Pro-L-Phe 4-nitroanilide + H2O -> succinyl-L-Ala-L-His-L-Pro-L-Phe 4-nitroanilide + phosphate [Sus scrofa, Homo sapiens]
Inhibitors (-): insensitive towards okadaic acid and EDTA [Homo sapiens, Sus scrofa]
Specific activity: 0.0028 µmol/min/mg (crude enzyme, at pH 7.5 and 30°C) [Sus scrofa]; 2.72 µmol/min/mg (after 971fold purification, at pH 7.5 and 30°C) [Sus scrofa]
Localisation: cytosol [Sus scrofa]
Source tissue: heart [Homo sapiens]; liver [Sus scrofa]; skeletal muscle [Homo sapiens]
Subunits: x * 14000, SDS-PAGE [Sus scrofa, Homo sapiens]; x * 13700, mass spectrometry [Sus scrofa, Homo sapiens]; x * 13701, calculated from amino acid sequence [Sus scrofa, Homo sapiens]
Molecular weight: 13700 Da (x * 13700, mass spectrometry) [Sus scrofa, Homo sapiens]; 13701 Da (x * 13701, calculated from amino acid sequence) [Sus scrofa, Homo sapiens]; 14000 Da (x * 14000, SDS-PAGE) [Sus scrofa, Homo sapiens]
pH optimum: 7.5 [Sus scrofa, Homo sapiens]
pH range: 5.6-9 (at pH 5.6, the activity is 2% of that at pH 7.5, and no activity is detected at pH 9.0) [Sus scrofa, Homo sapiens]
Purification: DEAE-cellulose column chromatography, Sephadex G-200 gel filtration, Mono-Q column chromatography, and Superose 12 gel filtration [Sus scrofa, Homo sapiens]

Matthews, H.R.; MacKintosh, C. Protein histidine phosphatase activity in rat liver and spinach leaves (1995), FEBS Lett., 364, 51-54.
Organisms: Rattus norvegicus, Spinacia oleracea
Natural substrates and products: [histone H4]-N-phospho-L-histidine + H2O -> [histone H4]-L-histidine + phosphate [Rattus norvegicus, Spinacia oleracea]
Metals and ions: the enzyme is divalent ion-independent [Rattus norvegicus, Spinacia oleracea]
Inhibitors (-): Inhibitor-2 (isoform PP1, but not PP2A, is inhibited by inhibitor-2) [Rattus norvegicus, Spinacia oleracea]; isoform PP1 is unaffected by 3 nM okadaic acid [Rattus norvegicus, Spinacia oleracea]; okadaic acid (isoform PP1 is inhibited by 0.001 mM okadaic acid and isoform PP2A by 3 nM okadaic acid) [Rattus norvegicus, Spinacia oleracea]
Localisation: cytosol [Rattus norvegicus, Spinacia oleracea]
Source tissue: leaf [Spinacia oleracea]; liver [Rattus norvegicus]
Purification: MonoQ column chromatography [Rattus norvegicus, Spinacia oleracea]
Names used: PP1 (isoform) [Rattus norvegicus, Spinacia oleracea]; PP2A (isoform) [Rattus norvegicus, Spinacia oleracea]; protein histidine phosphatase [Rattus norvegicus, Spinacia oleracea]

Busam, R.D.; Thorsell, A.G.; Flores, A.; Hammarstroem, M.; Persson, C.; Hallberg, B.M. First structure of a eukaryotic phosphohistidine phosphatase (2006), J. Biol. Chem., 281, 33830-33834.
Organisms: Homo sapiens
Protein: PHPT1 (Q9NRX4)
Natural substrates and products: [ATP-citrate lyase]-N-phospho-L-histidine + H2O -> [ATP-citrate lyase]-L-histidine + phosphate
Crystal structure: hanging drop vapor diffusion method, using 2.0 M ammonium sulfate and 0.1 M Bis-tris, pH 5.5
Purification: HiTrap column chromatography and Superdex 75 gel filtration
Names used: phosphohistidine phosphatase; PHPT1

Klumpp, S.; Hermesmeier, J.; Selke, D.; Bechmann, G.; Van den Brulle, J.; Weidner, G.; Scharm, B.; Gussow, D.; Baumeister, R.; Kellner, R.; Krieglstein, J. Protein histidine phosphatase: A novel enzyme with potency for neuronal signaling (2003), J. Cereb. Blood Flow Metab., 22, 1420-1424.
Organisms: Caenorhabditis elegans, Mus musculus, Rattus norvegicus, Oryctolagus cuniculus
Protein: PHPT1 (P83468) [Oryctolagus cuniculus]
Natural substrates and products: a [CheA protein]-N-phospho-L-histidine + H2O -> a [CheA protein]-L-histidine + phosphate [Mus musculus, Rattus norvegicus, Caenorhabditis elegans, Oryctolagus cuniculus]
Metals and ions: Mg2+ (10 mM Mg2+ are used in assay conditions) [Mus musculus, Rattus norvegicus, Caenorhabditis elegans, Oryctolagus cuniculus]
Source tissue: brain [Mus musculus, Rattus norvegicus, Oryctolagus cuniculus]; heart [Mus musculus, Rattus norvegicus, Oryctolagus cuniculus]; kidney [Mus musculus, Rattus norvegicus, Oryctolagus cuniculus]; liver [Mus musculus, Rattus norvegicus, Oryctolagus cuniculus]; neuron [Caenorhabditis elegans]
Subunits: x * 14000, SDS-PAGE [Mus musculus, Rattus norvegicus, Caenorhabditis elegans, Oryctolagus cuniculus]
Molecular weight: 14000 Da (x * 14000, SDS-PAGE) [Mus musculus, Rattus norvegicus, Caenorhabditis elegans, Oryctolagus cuniculus]
Purification: ammonium sulfate precipitation, Blue Sepharose column chromatography, and Superdex 75 gel filtration [Mus musculus, Rattus norvegicus, Caenorhabditis elegans, Oryctolagus cuniculus]
Names used: PHP [Mus musculus, Rattus norvegicus, Caenorhabditis elegans, Oryctolagus cuniculus]; protein histidine phosphatase [Mus musculus, Rattus norvegicus, Caenorhabditis elegans, Oryctolagus cuniculus]

Shen, H.; Yang, P.; Liu, Q.; Tian, Y. Nuclear expression and clinical significance of phosphohistidine phosphatase 1 in clear-cell renal cell carcinoma (2015), J. Int. Med. Res., 43, 747-757.
Organisms: Homo sapiens
Localisation: nucleus
Source tissue: clear-cell renal cell carcinoma cell; kidney (expressed in normal kidney proximal tubuli)
Subunits: x * 14000, SDS-PAGE
Molecular weight: 14000 Da (x * 14000, SDS-PAGE)
Application: medicine (high PHPT1 expression levels are associated with larger tumour size, higher Fuhrman nuclear grade and advanced pathological tumor-node-metastasis stage in clear-cell renal cell carcinoma)
Names used: 14 kDa phosphohistidine phosphatase; phosphohistidine phosphatase I; PHPTI

Xu, A.; Hao, J.; Zhang, Z.; Tian, T.; Jiang, S.; Hao, J.; Liu, C.; Huang, L.; Xiao, X.; He, D. 14-kDa phosphohistidine phosphatase and its role in human lung cancer cell migration and invasion (2010), Lung Cancer, 67, 48-56.
Organisms: Homo sapiens
Protein: PHPT1 (Q9NRX4)
Natural substrates and products: a [protein]-N-phospho-L-histidine + H2O -> a [protein]-L-histidine + phosphate
Function: malfunction (enzyme knockdown in highly metastatic lung cancer CL1-5 cells inhibits migration and invasion in vitro, but does not alter cell proliferation rates, while enzyme overexpression in H1299 cells promotes migration and invasion in vitro, but again does not alter cell proliferation); physiological function (the enzyme is involved in cytoskeletal reorganization and therfore is functionally important in lung cancer cell migration and the invasion of lung cancer cells, mediated partly through modulation of actin cytoskeleton rearrangement)
Source tissue: CL1-5 cell; H-1299 cell; lung cancer cell
Subunits: x * 14000, SDS-PAGE
Molecular weight: 14000 Da (x * 14000, SDS-PAGE)
Purification: Ni-NTA column chromatography
Names used: 14-kDa phosphohistidine phosphatase; PHP14; PHPT1

Hakoshima, T.; Ichihara, H. Structure of SixA, a histidine protein phosphatase of the ArcB histidine-containing phosphotransfer domain in Escherichia coli (2007), Methods Enzymol., 422, 288-304.
Organisms: Escherichia coli
Natural substrates and products: [histidine kinase ArcB]-N-phospho-L-histidine + H2O -> [histidine kinase ArcB]-L-histidine + phosphate
Crystal structure: free and tungstate-bound enzyme forms, vapor diffusion method
Names used: histidine protein phosphatase; SixA

Baeumer, N.; Maeurer, A.; Krieglstein, J.; Klumpp, S. Expression of protein histidine phosphatase in Escherichia coli, purification, and determination of enzyme activity (2007), Methods Mol. Biol., 365, 247-260.
Organisms: Escherichia coli
Natural substrates and products: [ATP-citrate lyase]-N-phospho-L-histidine + H2O -> [ATP-citrate lyase]-L-histidine + phosphate
Metals and ions: Mg2+ (Mg2+ ions are recommended upon phosphorylation)
Localisation: cytosol
Subunits: x * 14000, SDS-PAGE
Molecular weight: 14000 Da (x * 14000, SDS-PAGE)
Cloning: expressed in Escherichia coli BL21(DE3) cells
Purification: Ni-NTA agarose column chromatography
Names used: PHP; protein histidine phosphatase

Han, S.X.; Wang, L.J.; Zhao, J.; Zhang, Y.; Li, M.; Zhou, X.; Wang, J.; Zhu, Q. 14-kDa phosphohistidine phosphatase plays an important role in hepatocellular carcinoma cell proliferation (2012), Oncol. Lett., 4, 658-664.
Organisms: Homo sapiens
Natural substrates and products: a [protein]-N-phospho-L-histidine + H2O -> a [protein]-L-histidine + phosphate
Function: malfunction (cell proliferation is inhibited and cell apoptosis is significantly increased following knockdown of 14kDa phosphohistidine phosphatase)
Source tissue: Hep-G2 cell; hepatocellular carcinoma cell; HL-7702 cell; SMMC-7721 cell
Subunits: x * 14000, SDS-PAGE
Molecular weight: 14000 Da (x * 14000, SDS-PAGE)
Application: medicine (the knockdown of enzyme expression by lentivirusdelivered siRNA is a therapeutic approach for the treatment of hepatocellular carcinoma)
Names used: 14-kDa phosphohistidine phosphatase; PHP14; PHPT1

Ludwig, K.; Habbach, S.; Krieglstein, J.; Klumpp, S.; Koenig, S. MALDI-TOF high mass calibration up to 200 kDa using human recombinant 16 kDa protein histidine phosphatase aggregates (2011), PLoS ONE, 6, e23612.
Organisms: Homo sapiens
Substrates and products: [ATP-citrate lyase]-N-phospho-L-histidine + H2O -> [ATP-citrate lyase]-L-histidine + phosphate
Subunits: multimer (x * 16000, MALDI-TOF mass spectrometry or SDS-PAGE, the enzyme forms multimers consisting of up to more than 35 protein molecules)
Molecular weight: 16000 Da (x * 16000, MALDI-TOF mass spectrometry or SDS-PAGE, the enzyme forms multimers consisting of up to more than 35 protein molecules); 113000 Da (gel filtration); 209000 Da (gel filtration); 600000 Da (gel filtration)
Names used: 16 kDa protein histidine phosphatase; PHP

Srivastava, S.; Zhdanova, O.; Di, L.; Li, Z.; Albaqumi, M.; Wulff, H.; Skolnik, E.Y. Protein histidine phosphatase 1 negatively regulates CD4 T cells by inhibiting the K+ channel KCa3.1 (2008), Proc. Natl. Acad. Sci. USA, 105, 14442-14446.
Organisms: Homo sapiens
Natural substrates and products: [KCa3.1 channel protein]-N-phospho-L-histidine + H2O -> [KCa3.1 channel protein]-L-histidine + phosphate (the enzyme directly binds and inhibits KCa3.1 by dephosphorylating histidine 358)
Function: malfunction (decreased expression of PHPT-1 in human CD4 T cells results in an increase in KCa3.1 channel activity and increases Ca2+ influx and proliferation after T cell receptor activation); physiological function (the endogenous enzyme negatively regulates CD4 T cells)
Source tissue: culture condition:CD4+ cell
Subunits: x * 14000, SDS-PAGE
Molecular weight: 14000 Da (x * 14000, SDS-PAGE)
Cloning: expressed in CHO cells
Names used: PHPT-1; protein histidine phosphatase 1

Ek, P.; Ek, B.; Zetterqvist, O.e. Phosphohistidine phosphatase 1 (PHPT1) also dephosphorylates phospholysine of chemically phosphorylated histone H1 and polylysine (2015), Ups. J. Med. Sci., 120, 20-27.
Organisms: Homo sapiens
Natural substrates and products: the enzyme also dephosphorylates phospholysine of chemically phosphorylated histone H1.2 and polylysine; the enzyme does not dephosphorylate free phosphoarginine; [protein]-N-phospho-L-histidine + H2O -> [protein]-L-histidine + phosphate
Names used: phosphohistidine phosphatase 1; PHP; PHPT1; protein histidine phosphatase

McCullough, B.S.; Barrios, A.M. Facile, fluorogenic assay for protein histidine phosphatase activity (2018), Biochemistry, 57, 2584-2589 .
Organisms: Homo sapiens
Protein: PHPT1 (Q9NRX4)
Substrates and products: 4-nitrophenylphosphate + H2O -> 4-nitrophenol + phosphate; 6,8-difluoromethylumbelliferyl phosphate + H2O -> 6,8-difluoromethylumbelliferone + phosphate
Inhibitors (-): bovine serum albumin (minimal effects on activity with the exception of a 35% activity decrease in Tris/HCl); CaCl2 (1 mM, 40% decrease of activity in HEPES and a 15% decrease in Tris/HCl buffer); CuCl2 (1 mM, almost completely inhibits enzyme activity); EDTA (2 mM, negative effect on activity); MgCl2 (1 mM, 10-20% decrease in all buffers except HEPES); removal of dithiothreitol from reaction results in a substantial loss of activity in both Tris/HCl and HEPES, a 40% reduction in bicine, and a 65% reduction in bis-Tris propane; NaCl (100 mM, 30-60% decrease in activity. 50 mM, reductions of 10-25% of activity. 10 mM, 5-15% reduction of activity); ZnCl2 (1 mM, almost completely inhibits enzyme activity. Biphasic curve with IC50 values of 0.025 and 0.49 mM, indicating that there may be two zinc binding sites in the enzyme)
Ki: 0.025 mM for ZnCl2 (pH 8.0, 37°C. Biphasic curve with IC50 values of 0.025 and 0.49 mM, indicating that there may be two zinc binding sites in the enzyme); 0.49 mM for ZnCl2 (pH 8.0, 37°C. Biphasic curve with IC50 values of 0.025 and 0.49 mM, indicating that there may be two zinc binding sites in the enzyme); 0.5 mM for CuCl2 (pH 8.0, 37°C)
KM: 0.22 mM for 6,8-difluoromethylumbelliferyl phosphate (pH 8.0, 37°C, HEPES buffer (50 mM at pH 8.0) with 10 mM NaCl, 0.01% w/v Brij 35 and 0.5 mM DTT as additives); 7.4 mM for 4-nitrophenylphosphate (pH 8.0, 37°C, HEPES buffer (50 mM at pH 8.0) with 10 mM NaCl, 0.01% w/v Brij 35 and 0.5 mM DTT as additives)
kcat: 0.35 s-1 for 4-nitrophenylphosphate (pH 8.0, 37°C, HEPES buffer (50 mM at pH 8.0) with 10 mM NaCl, 0.01% w/v Brij 35 and 0.5 mM DTT as additives); 0.39 s-1 for 6,8-difluoromethylumbelliferyl phosphate (pH 8.0, 37°C, HEPES buffer (50 mM at pH 8.0) with 10 mM NaCl, 0.01% w/v Brij 35 and 0.5 mM DTT as additives)
kcat/KM: 0.047 mM-1 s-1 for 4-nitrophenylphosphate (pH 8.0, 37°C, HEPES buffer (50 mM at pH 8.0) with 10 mM NaCl, 0.01% w/v Brij 35 and 0.5 mM DTT as additives); 1.8 mM-1 s-1 for 6,8-difluoromethylumbelliferyl phosphate (pH 8.0, 37°C, HEPES buffer (50 mM at pH 8.0) with 10 mM NaCl, 0.01% w/v Brij 35 and 0.5 mM DTT as additives)
pH optimum: 8 (good activity with Tris/HCl buffer, bicine buffer, bis-Tris propane buffer, and HEPES buffer. Bicine buffer and bis-Tris propane buffer giving slightly higher activity than Tris·HCl and bicine buufer)
Temperature optimum: 37 °C
Temperature range: 23-37 °C (significantly more active at 37 °C than at 23°C)
Names used: PHPT1

Xu, A.; Li, X.; Li, S.; Sun, L.; Wu, S.; Zhang, B.; Huang, J. A novel role for 14-kDa phosphohistidine phosphatase in lamellipodia formation (2017), Cell Adh. Migr., 11, 488-495 .
Organisms: Homo sapiens
Protein: PHPT1 (Q9NRX4)
Function: malfunction (PHP14 knockdown impairs Arp3 localization at the leading edge of lamellipodia, as well as lamellipodia formation); physiological function (role for PHP14 in the dynamic regulation of the actin cytoskeleton and cell migration)
Source tissue: HeLa cell (colocalization of the enzyme (PHP14) with Arp3 and F-actin at the leading edge of migrating cells. PHP14 is recruited to the actin remodeling sites in parallel with Arp3 during lamellipodia formation); LX-2 cell (colocalization of the enzyme (PHP14) with Arp3 and F-actin at the leading edge of migrating cells. PHP14 is recruited to the actin remodeling sites in parallel with Arp3 during lamellipodia formation)
Names used: PHP14

Srivastava, S.; Li, Z.; Soomro, I.; Sun, Y.; Wang, J.; Bao, L.; Coetzee, W.A.; Stanley, C.A.; Li, C.; Skolnik, E.Y. Regulation of KATP channel trafficking in pancreatic bea-cells by protein histidine phosphorylation (2018), Diabetes, 67, 849-860 .
Organisms: Mus musculus
Protein: Phpt1 (Q9DAK9)
Function: malfunction (PHPT-1(-/-) mice exhibit neonatal hyperinsulinemic hypoglycemia due to impaired trafficking of K(ATP) channels to the plasma membrane in pancreatic beta-cells in response to low glucose and leptin. The defect in K(ATP) channel trafficking in PHPT-1(-/-) beta-cells is due to the failure of PHPT-1 to directly activate transient receptor potential channel 4 (TRPC4), resulting in decreased Ca2+ influx and impaired downstream activation of AMPK); physiological function (critical role for PHPT-1 in normal pancreatic b-cell function)
Names used: PHPT-1

Wieland, T.; Attwood, P.V. Alterations in reversible protein histidine phosphorylation as intracellular signals in cardiovascular disease (2015), Front. Pharmacol., 6, 173 .
Organisms: Mammalia
Natural substrates and products: [beta-subunit of heterotrimeric G-protein]-N-phospho-L-histidine + H2O -> [beta-subunit of heterotrimeric G-protein]-L-histidine + phosphate; [cation channel SK4]-N-phospho-L-histidine + H2O -> [cation channel SK4]-L-histidine + phosphate; [TRP channel protein TRPV5]-N-phospho-L-histidine + H2O -> [TRP channel protein TRPV5]-L-histidine + phosphate
Names used: PHP

Xu, A.; Li, Y.; Zhao, W.; Hou, F.; Li, X.; Sun, L.; Chen, W.; Yang, A.; Wu, S.; Zhang, B.; Yao, J.; Wang, H.; Huang, J. PHP14 regulates hepatic stellate cells migration in liver fibrosis via mediating TGF-beta1 signaling to PI3Kgama/AKT/Rac1 pathway (2018), J. Mol. Med., 96, 119-133 .
Organisms: Homo sapiens
Protein: PHPT1 (Q9NRX4)
Function: metabolism (PHP14 promotes hepatic stellate cell migration, especially, promotes 3D floating collagen matrices contraction but inhibits stress released matrices contraction. Mechanistically, the PI3Kgamma/AKT/Rac1 pathway is involved in migration regulated by PHP14. Moreover, PHP14 specifically mediates the TGF-beta1 signaling to PI3Kgamma/AKT pathway and regulates HSC migration, and thus participates in liver fibrosis); physiological function (the enzyme (PHP14) regulates hepatic stellate cells migration in liver fibrosis via mediating TGF-beta1 signaling to PI3Kgamma/AKT/Rac1 pathway)
Expression: up-regulated (PHP14 expression is upregulated in fibrotic liver and mainly in hepatic stellate cells. TGF-beta1 can induce PHP14 expression in hepatic stellate cells accompanied with the activation of hepatic stellate cells)
Source tissue: hepatic stellate cell (enzyme (PHP14) expression is upregulated in fibrotic liver and mainly in hepatic stellate cells); liver (enzyme (PHP14) expression is upregulated in fibrotic liver and mainly in hepatic stellate cells)
Names used: PHP14

Schulte, J.E.; Goulian, M. The phosphohistidine phosphatase SixA targets a phosphotransferase system (2018), mBio, 9, e01666-18 .
Organisms: Escherichia coli, Escherichia coli K12
Protein: sixA (P76502) [Escherichia coli, Escherichia coli K12]
Natural substrates and products: [Escherichia coli histidine kinase ArcB]-N-phospho-L-histidine + H2O -> [Escherichia coli histidine kinase ArcB]-L-histidine + phosphate [Escherichia coli, Escherichia coli K12]
Function: malfunction (DELTAsixA cells have lower intracellular potassium levels than wild-type cells) [Escherichia coli]; metabolism (the enzyme targets a phosphotransferase system. A model is suggested in which SixA removes phosphoryl groups from the PTSNtr by acting on NPr. The PTSNtr is a widely conserved bacterial pathway that regulates diverse metabolic processes through the phosphorylation states of its protein components, EINtr, NPr, and EIIANtr, which receive phosphoryl groups on histidine residues) [Escherichia coli]; physiological function (the enzyme does not affects ArcB/ArcA signaling in vivo) [Escherichia coli]
Names used: SixA [Escherichia coli]

Panda, S.; Srivastava, S.; Li, Z.; Vaeth, M.; Fuhs, S.R.; Hunter, T.; Skolnik, E.Y. Identification of PGAM5 as a mammalian protein histidine phosphatase that plays a central role to negatively regulate CD4(+) T cells (2016), Mol. Cell, 63, 457-469 .
Organisms: Mus musculus
Protein: Pgam5 (Q8BX10) (cf. EC 3.1.3.16)
Natural substrates and products: [nucleoside diphosphate kinase B]-N-phospho-L-histidine + H2O -> [nucleoside diphosphate kinase B]-L-histidine + phosphate (the enzyme (PGAM5) specifically associates with and dephosphorylates the catalytic histidine (H118) on nucleoside diphosphate kinase B (NDPK-B). By dephosphorylating NDPK-B, the enzyme (PGAM5) negatively regulates CD4+ T cells by inhibiting NDPK-B mediated histidine phosphorylation and activation of the K+ channel KCa3.1, which is required for T cell receptor stimulated Ca2+ influx and cytokine production)
Function: malfunction (Pgam5-/- T cells cause accelerated and more severe Graft versus host disease (GvHD) in mice); physiological function (the enzyme plays a central role to negatively regulate CD4+ T cells. It specifically associates with and dephosphorylates the catalytic histidine (H118) on nucleoside diphosphate kinase B (NDPK-B). By dephosphorylating NDPK-B, the enzyme (PGAM5) negatively regulates CD4+ T cells by inhibiting NDPK-B mediated histidine phosphorylation and activation of the K+ channel KCa3.1, which is required for T cell receptor stimulated Ca2+ influx and cytokine production)
Localisation: mitochondrion
Variants: H105A (the mutant enzyme shows no dephosphorylation of nucleoside diphosphate kinase B)
Purification: expression in Escherichia coli
Names used: PGAM5